Cardiac cAMP-PKA Signaling Compartmentalization in Myocardial Infarction
Cardiac cAMP-PKA Signaling Compartmentalization in Myocardial Infarction. Anne-Sophie Colombe, et al. Cells. 2021 Apr;10(4):922. PMC8073060, F2

Cardiac AKAPs and cAMP signaling compartmentalization in myocardial infarction (MI). (A) AKAP1 coordinates at the mitochondria a cardioprotective macrocomplex that mediates phosphorylation of Drp1 by anchored PKA, which inhibits mitochondrial fission and leads to cell survival (left). This process is counterbalanced by CaN recruitment on AKAP1 signaling complex, which, in contrast, favors Drp1 dephosphorylation and mitochondrial fragmentation (right). (B) Role of cardiac AKAP5 under physiological conditions and after MI. In cardiomyocytes, AKAP5-anchored PKA mediates direct AC5 and AC6 phosphorylation to inhibit AC activity and cAMP production (top left). AKAP5 brings PKA in proximity to LTCC, which regulates Ca2+ entry (bottom left). AKAP5 anchors CaN and participates in NFATc3 activation, which down-regulates Kv channel expression level, reduces IKv, prolongs action potential duration and favors arrhythmia susceptibility post-MI (right). (C) Role of cardiac AKAP6 under physiological conditions and after MI. Activated AC5 produces a pool of cAMP that mobilizes AKAP6-anchored PKA. PKA phosphorylates AC5 and AKAP6-anchored PDE4D that, respectively, inhibit AC5-dependent cAMP production and trigger local cAMP degradation by PDE4D (left). Under physiological conditions, AKAP6 mediates HIF1-α ubiquitination and degradation, while hypoxia inhibits this process and leads to HIF1-α accumulation. HIF1-α complexes with HIF1-β and initiates transcription of pro-survival genes to favor cell survival under ischemic stress (right). (D) Cardiac AKAP10 and AKAP12 under physiological conditions. In the heart, AKAP10 distributes to the mitochondria, in the cytoplasm (with small GTPases Rab4 and Rab11) and at the plasmalemma (associated with Na/H exchanger (NHERF)). AKAP12 favors β-AR phosphorylation and triggers GPCR desensitization/resensitization cycling. In the heart, angiotensin II (AngII) activates cardiac TGFβ1 pathways, which favors oxidative stress, apoptosis and fibrosis. AKAP12 inhibits deleterious AngII and the TGFβ1 pathway and exhibits cardioprotective properties. AKAP: A-kinase anchoring protein; HIF1α: Hypoxia Induced Factor-1α; CaN: calcineurin; PDE4: phosphodiesterase 4; AC5/6: adenylyl cyclase 5/6; β-AR: β-Adrenergic Receptor.

Text mining of the figure suggests these Homo sapiens genes: CA12, AKAP10, AKAP12, AKAP6, PDE4D, HIF1A, AKAP1, SMAD2, SMAD3
